Pathway figure: Antineutrophil cytoplasmic antibody-associated interstitial lung disease: a review
Paper: Antineutrophil cytoplasmic antibody-associated interstitial lung disease: a review. Suha Kadura, et al. Eur Respir Rev. 2021 Dec 31;30(162):210123. PMC9488581, F1
Text mining of the figure suggests these Homo sapiens genes: MUC5B, TERT, DSP, MPO

Caption: Schematic illustration of proposed concepts of pathogenesis in antineutrophil cytoplasmic antibody (ANCA)-mediated lung disease including pulmonary capillaritis and interstitial lung disease (ILD). The pathogenesis of ANCA-ILD is thought to involve an interplay of factors (including environmental exposures such as silica or cigarette smoke, drugs including hydralazine, infection, immune dysregulation) and genetic predisposition (such as MUC5B, telomerase reverse transcriptase, desmoplakin and others). These factors lead to the generation of an aberrant autoimmune response including loss of T- and B-cell tolerance and ANCA production. ANCA induces neutrophils to secrete chemoattractants which lead to activation of the alternative complement pathway, with anaphylatoxin C5A as an important player, leading to amplification loops and further priming of neutrophils [, ]. ANCA-activated neutrophils locally release reactive oxygen species (ROS), proteolytic enzymes such as elastase or neutrophil extracellular trap (NET) formation, which injures vascular endothelial cells leading to pulmonary capillaritis. Furthermore, interleukin-17 (IL-17)-bearing NETs have been shown to trigger human lung fibroblast activation and differentiation into myofibroblasts []. Other proposed mechanisms for the development of ILD in AAV include repeated episodes of alveolar haemorrhage leading to pulmonary fibrosis.
